Extrahepatic Cholangiocarcinoma
Organism: Homo sapiens
Source: DisGeNet, disease

Members (24):
1. ARID1A, BAP1, EGFR, ERBB2, FGFR2, GNAS, IDH1, IDH2, IL6, KMT2C, KRAS, MSLN, NOS2, PBRM1, PEG3, PRKACA, PRKACB, PTEN, PTGS2, RNF43, ROBO2, SLC5A5, SMAD4, TP53